(8Z,11Z,14Z,17Z)-Icosatetraenoyl-CoA (cpd14885) in ModelSEED biochemistry

formula C41H62N7O17P3S, charge -4, mass 1050.0; SMILES CC/C=C\C/C=C\C/C=C\C/C=C\CCCCCCC(=O)SCCNC(=O)CCNC(=O)[C@H](O)C(C)(C)COP(=O)([O-])OP(=O)([O-])OC[C@H]1O[C@@H](n2cnc3c(N)ncnc32)[C@H](O)[C@@H]1OP(=O)([O-])[O-]; InChIKey PLHICYKOPITJJT-QWOXCLFSSA-J

Synonyms: (8Z,11Z,14Z,17Z)-eicosatetraenoyl-CoA; (8Z,11Z,14Z,17Z)-eicosatetraenoyl-CoA(4-); (8Z,11Z,14Z,17Z)-eicosatetraenoyl-coenzyme A(4-); (8Z,11Z,14Z,17Z)-icosa-8,11,14,17-tetraenoyl-CoA; (8Z,11Z,14Z,17Z)-icosatetraenoyl-coenzyme A(4-); 3'-phosphonatoadenosine 5'-{3-[(3R)-3-hydroxy-2,2-dimethyl-4-oxo-4-({3-[(2-{[(8Z,11Z,14Z,17Z)-icosa-8,11,14,17-tetraenoyl]sulfanyl}ethyl)amino]-3-oxopropyl}amino)butyl] diphosphate}

KEGG C16164; MetaCyc CPD-14394; ChEBI 74265; BiGG eicostetcoa

Formed in:
- Donor-H2 + (2E,8Z,11Z,14Z,17Z)-icosa-2,8,11,14,17-pentaenoyl-CoA <=> (8Z,11Z,14Z,17Z)-Icosatetraenoyl-CoA + Acceptor (rxn42282)
- O2 + 2 H+ + (11Z,14Z,17Z)-icosa-11,14,17-trienoyl-CoA + 2 FERROCYTOCHROME-B5 <=> 2 H2O + (8Z,11Z,14Z,17Z)-Icosatetraenoyl-CoA + 2 FERRICYTOCHROME-B5 (rxn46503)
- O2 + 2 H+ + 8,11,14-Icosatrienoyl-CoA + 2 Fe(II)-[cytochrome b5] <=> 2 H2O + (8Z,11Z,14Z,17Z)-Icosatetraenoyl-CoA + 2 Fe(III)-[cytochrome b5] (rxn50562)
- NADPH + H+ + (2E,8Z,11Z,14Z,17Z)-icosa-2,8,11,14,17-pentaenoyl-CoA => NADP + (8Z,11Z,14Z,17Z)-Icosatetraenoyl-CoA (rxn50989)
- O2 + 2 H+ + (11Z,14Z,17Z)-Icosatrienoyl-CoA + 2 Fe(II)-[cytochrome b5] <=> 2 H2O + (8Z,11Z,14Z,17Z)-Icosatetraenoyl-CoA + 2 Fe(III)-[cytochrome b5] (rxn51013)
Consumed in:
- H+ + RH + (8Z,11Z,14Z,17Z)-Icosatetraenoyl-CoA <=> CoA + CPD-17281 (rxn45584)
- O2 + 2 H+ + (8Z,11Z,14Z,17Z)-Icosatetraenoyl-CoA + 2 FERROCYTOCHROME-B5 <=> 2 H2O + eicosapentaenoyl CoA + 2 FERRICYTOCHROME-B5 (rxn47257)
- O2 + 2 H+ + (8Z,11Z,14Z,17Z)-Icosatetraenoyl-CoA + Donor-H2 <=> 2 H2O + (5Z,8Z,11Z,14Z,17Z)-Icosapentaenoyl-CoA + Sulfur-Acceptors (rxn50563)
- H+ + Malonyl-CoA + (8Z,11Z,14Z,17Z)-Icosatetraenoyl-CoA <=> CoA + CO2 + 3-oxo-(10Z,13Z,16Z,19Z)-docosatetraenoyl-CoA (rxn50589)
- O2 + 2 H+ + (8Z,11Z,14Z,17Z)-Icosatetraenoyl-CoA + 2 Fe(II)-[cytochrome b5] <=> 2 H2O + (5Z,8Z,11Z,14Z,17Z)-Icosapentaenoyl-CoA + 2 Fe(III)-[cytochrome b5] (rxn52280)